LOT6 (SGD:S000004001)
Organism: Saccharomyces cerevisiae S288C
Type: Gene Ontology causal activity model

Annotated activities:
- LOT6 has NAD(P)H dehydrogenase (quinone) activity [PMID 17298444]
- LOT6 acts in cellular response to oxidative stress [PMID 17298444]
- LOT6 acts in apoptotic process [PMID 19709309]
Other statements:
- LOT6 (located in cytoplasm) [PMID 14562095]
- LOT6 (located in cytosol) [PMID 17298444]
- LOT6 (located in nucleus) [PMID 17298444]
- NAD(P)H dehydrogenase (quinone) activity